# LIN-10-LIN-2-LIN-7 complex, LIN7C variant
Organism: Homo sapiens
Complex Portal accession: CPX-7745
Also called: CASK-Veli-Mint1 complex

Scaffolding complex which appears to act as a major organization hub for modulating cellular functions, such as neuronal synaptic transmission, and cell polarity establishment and maintenance, with four PDZ domains, an SH3-GK tandem, and a PTB domain not involved in complex formation and thus available for binding to various target proteins. May associate with the motor protein KIF17 (Q9P2E2) to transport vesicles containing N-methyl-D-aspartate (NMDA) receptor subunit NR2B (Q13224) along microtubules..

Properties: Complex formation requires heterodimerization of the L27 domains of CASK and LIN7C. The interaction between CASK and APBA1 is mediated by the CaMK domain of CASK. It is unclear if kinase activity is required in this complex.

Gene Ontology: membrane (GO:0016020); protein transport (GO:0015031)

Components:
- CASK (Peripheral plasma membrane protein CASK, UniProt O14936)
- APBA1 (Amyloid-beta A4 precursor protein-binding family A member 1, UniProt Q02410)
- LIN7C (Protein lin-7 homolog C, UniProt Q9NUP9)

Reactome: R-HSA-6794330
Evidence: biological system reconstruction evidence based on inference from background scientific knowledge used in manual assertion (ECO:0005547)
References: PMID 15863617, PMID 10846156